4-nitrobenzaldehyde
Cricetulus griseus, Comparative Toxicogenomics Database, MeSH C029915

Interactions in context:
- CBR3 protein results in increased metabolism of 4-nitrobenzaldehyde (PMID 18983989)
- CHCR1 protein results in increased metabolism of 4-nitrobenzaldehyde (PMID 18983989)
- CHCR2 protein results in increased metabolism of 4-nitrobenzaldehyde (PMID 18983989)
